Pathway figure: Review of Bile Acid Metabolism and Signaling in Cognitive Dysfunction-Related Diseases
Paper: A Review of Bile Acid Metabolism and Signaling in Cognitive Dysfunction-Related Diseases. Ze-Bin Weng, et al. Oxid Med Cell Longev. 2022;2022:4289383. PMC8933076, F1
Candidate Homo sapiens genes, from OCR of the figure and alias matching: CYP7A1, HSD3B7, CYP8B1, CYP27A1, GCA, CYP7B1, MICE

Caption: Bile acid synthesis and metabolism. BAs are synthesized in the perivenous hepatocytes through a series of enzymatic reactions. There are the classical and alternative pathways for bile acid synthesis: The “classic pathway” is formed by a series of catalytic reactions via CYP7A1, HSD3B7, CYP8B1, and CYP27A1. Two hydrophobic primary bile acids, CA and CDCA, were synthesized. CYP7A1 located in the endoplasmic reticulum of liver cells is the main rate-limiting enzyme in this pathway. The alternative pathway occurs in a variety of tissues and macrophages, which is initiated by CYP27A1 in mitochondria and CYP7B1 in the endoplasmic reticulum to synthesis CDCA. In the rodent liver, primary bile acids α- and β-MCA are generated by 7β-hydroxylation from CDCA and UDCA via CYP2C70. Primary BAs are then combined with glycine or taurine to form conjugated BAs. The conjugated BAs were transported from liver cells to the gallbladder by BESP and MRP2. After eating, the gallbladder contracts and secretes BAs into the intestine. Primary BAs are metabolized by intestinal bacteria to produce secondary BAs, mainly including DCA, LCA, and HDCA.
